# Cell Cycle
Organism: Homo sapiens
Source: CancerSEA, state

Members (137):
1. AKIRIN2, ANLN, ANP32E, APEX2, ASF1B, ATAD2, AURKA, BORA, BRIP1, CASP8AP2, CBX5, CCNA2, CCNB2, CCND1, CCNE1, CCNE2, CCNF, CDC25A, CDC25B, CDC25C, CDC45, CDC6, CDCA2, CDCA3, CDCA5, CDCA7L, CDCA8, CENPA, CENPE, CENPM, CENPW, CHAF1A, CHAF1B, CKAP2L, CKAP5, CKS1B, CKS2, CLSPN, DEPDC1B, DHFR, DLGAP5, DSCC1, DSN1, DTL, DTYMK, E2F5, ECT2, ENOSF1, EXO1, FAM83D
2. FANCI, FEN1, GAS2L3, GCLM, GINS2, GRPEL1, GTSE1, H1-0, H2AX, H4C4, HELLS, HJURP, HMGB3, HMMR, INTS8, KIF11, KIF22, KIF23, KIF2C, KIF5B, KIFC1, KPNA2, LBR, LYAR, MCM4, MCM5, MCM6, MCM7, MKI67, MND1, MRPS18B, MZT1, NASP, NCAPD2, NDC80, NEK2, NUCKS1, NUF2, NUP37, NUSAP1, ORC6, PBK, PCNA, PIF1, POLA1, POLA2, POLD3, PRC1, PRIM1, PRR11
3. PSRC1, PTTG1, RAD21, RAD51AP1, RAN, RANGAP1, RFC2, RFC3, RFC4, RFC5, RPA2, RRM1, RRM2, SAP30, SHCBP1, SLBP, SMC4, SRSF3, TACC3, TIPIN, TMPO, TOP2A, TROAP, TTK, TUBB, TUBB4B, TUBG1, TYMS, UBE2T, UBR7, UHRF1, UNG, USP1, VRK1, WDR76, ZWILCH, ZWINT